# Azamethiphos (BAN)
KEGG drug D07479
Also called: Actogard (TN)

Properties
  Formula: C9H10ClN2O5PS
  Exact mass: 323.9737
  Mol weight: 324.6779

Efficacy
  Insecticide (veterinary), Acetylcholinesterase inhibitor

Targets
  acetylcholinesterase (AChE)

Pathways of the targets
  Cholinergic synapse (ko04725)

Classification
  Animal drugs in Japan > 99  Agents for not mainly purpose of therapeutic > 993  Insecticides and insect-repellents > 9932  Organic phosphorus and preparations

Comment
  veterinary medicine
  Organophosphorus compound
  Same as: C18702

Cross-references
  CAS: 35575-96-3
  PubChem: 51091804
  ChEBI: 38578
  LigandBox: D07479
  NIKKAJI: J19.719J
